Type: small molecule
Organism: Homo sapiens

Targets:
[this small molecule] up-regulates the quantity of succinate(2-) (small molecule) as its precursor. PMID 19300440

Regulator: 4-oxobutanoate
Identifier: CHEBI:57706